Proposed biosynthetic pathway for HA production in recombinant B
Hyaluronic Acid Production in Bacillus subtilis. Bill Widner, et al. Appl Environ Microbiol. 2005 Jul;71(7):3747-3752. PMC1168996, F1

Proposed biosynthetic pathway for HA production in recombinant B. subtilis strains. This pathway is based on the reported HA biosynthetic pathway in group A and C streptococci (, ), homology searches against the published B. subtilis genome sequence, and the B. subtilis metabolic pathways described in the Kyoto Encyclopedia of Genes and Genomes (http://bioinformatics.weizmann.ac.il:3456/kegg/kegg.html). Gene designations are highlighted in boldface. The B. subtilis homologs of streptococcal has genes are in parentheses.
